Possible Mus musculus genes, matched automatically to the figure's text: Smad2, Smad3, Smad4, Smad5, Smad1

Caption: Overview of the two dominant TGF-β signaling pathways in endothelial cells. Presence of endoglin/CD105 on the cell membrane upon binding of TGF-β is associated with promotion of the angiogenesis-favoring ALK1 pathway, while constraining the mainly antagonistically functioning ALK5 pathway. The ALK1 pathway can also be initiated separately via BMP9 (and BMP10 during embryogenesis).
Paper: Endoglin/CD105-Based Imaging of Cancer and Cardiovascular Diseases: A Systematic Review. Vincent Q. Sier, et al. Int J Mol Sci. 2021 May;22(9):4804. PMC8124553, F1
Pathway figure: Endoglin/CD105-Based Imaging of Cancer and Cardiovascular Diseases: A Systematic Review
